MNXR181585: alcohol dehydrogenase [NAD(P)+]

Reaction: NADH + H(+) + levopimaradienal = Palustradienol + NAD(+)
Mass and charge balanced.
EC numbers: 1.1.1.71 (alcohol dehydrogenase [NAD(P)(+)])

The same reaction in each source database:
- ModelSEED rxn36259 (alcohol dehydrogenase [NAD(P)+]; ALCOHOL-DEHYDROGENASE-NADP+-RXN.c.metaexp.CPD-8707_CPD-8714_NAD_NADH; alcohol dehydrogenase [NAD(P)]; alcohol:NAD(P)+ oxidoreductase; aldehyde reductase (NADPH/NADH); retinal reductase): NAD + Palustradienol = NADH + H+ + levopimaradienal
